N-(2-(4-bromocinnamylamino)ethyl)-5-isoquinolinesulfonamide
Mesocricetus auratus, Comparative Toxicogenomics Database, MeSH C063509

Interactions in context:
- N-(2-(4-bromocinnamylamino)ethyl)-5-isoquinolinesulfonamide inhibits the reaction [GCG protein results in increased secretion of INS1 protein] (PMID 16837018)
- N-(2-(4-bromocinnamylamino)ethyl)-5-isoquinolinesulfonamide inhibits the reaction [GIP protein results in increased secretion of INS1 protein] (PMID 16837018)
